2-Thio-N6-dimethylallyladenine in tRNA (cpd31324) in ModelSEED biochemistry

formula C25H34N5O19P3R2S, charge -4, mass 0.0

KEGG C20755

Formed in:
- S-Adenosyl-L-methionine + tRNA containing 6-isopentenyladenosine + S-donor <=> L-Methionine + 5'-Deoxyadenosine + 2-Thio-N6-dimethylallyladenine in tRNA (rxn40392)
Consumed in:
- S-Adenosyl-L-methionine + 2-Thio-N6-dimethylallyladenine in tRNA <=> S-Adenosyl-homocysteine + H+ + 2-Methylthio-N6-dimethylallyladenine in tRNA (rxn40393)